NAD+ + L-2-Amino-adipate 6-semialdehyde + H2O = NADH + L-2-Amino-adipic acid ( Lysine degradation )

Organism: Homo sapiens
Source: INOH (Pathway Commons 12) MI0036034

Steps:

Step 1: Oxidation/reduction
Reaction: L-2-Amino-adipate 6-semialdehyde + NAD+ + H2O <=> L-2-Amino-adipic acid + NADH
Takes place in: cell
Catalyst: AASDHPPT
Where:
  L-2-Amino-adipate 6-semialdehyde = L-allysine
Follows, from another pathway: L-2-Amino-adipic acid + 2-Oxo-glutaric acid = 2-Oxo-adipic acid + L-Glutamic acid ( Lysine degradation ); NAD+ + L-Saccharopine + H2O = NADH + L-2-Amino-adipate 6-semialdehyde + L-Glutamic acid ( Lysine degradation )

Participating genes (1): AASDHPPT